Pathway figure: Regulated cell death pathways at a glance
Paper: The role of regulated necrosis in endocrine diseases. Wulf Tonnus, et al. Nat Rev Endocrinol. 2021;17(8):497-510. PMC8207819, F1
Automatic matches of the figure's words to Homo sapiens gene names (unchecked): FAS, CASP8, FADD, RIPK1, NLRP3, GSDMD, BID, TRADD, TANK, TBK1, BAX, APAF1, XIAP, ZBP1, RIPK3, MLKL, SLC7A11, CDC37, SLC3A2, HMGCR, GPX4, OTULIN, CYLD, POR, CYB5R1, SHARPIN, ACSL4, TSG101
Automatic matches of the figure's words to Mus musculus gene names (unchecked): Fas, Casp8, Fadd, Ripk1, Nlrp3, Casp1, Gsdmd, Bid, Casp3, Casp6, Casp7, Tradd, Tank, Tbk1, Bax, Apaf1, Casp9, Xiap, Zbp1, Ripk3, Mlkl, Slc7a11, Cdc37, Slc3a2, Hmgcr, Gpx4, Otulin, Cyld, Por, Cyb5r1, Sharpin, fa, Acsl4, Tsg101

Caption: Apoptosis represents a non-inflammatory pathway that is mediated by caspases (part a). Two distinct signalling pathways of apoptosis, extrinsic and intrinsic apoptosis, have been characterized. While apoptosis depends on the activation of caspases, necroptosis is mediated by kinases (part b). Dependent on its RHIM domain, RIPK3 forms an amyloid-like structure referred to as the necrosome, the central signalling platform of necroptosis. Therein, RIPK3 phosphorylates the pseudokinase MLKL. By unknown mechanisms, the phosphorylated form of MLKL (pMLKL) triggers plasma membrane rupture, a process that was demonstrated to be counteracted by the membrane repair ESCRT-III complex. In contrast to apoptosis and necroptosis, inflammasomes are involved in the initiation of cell death by pyroptosis (part c). The activation of caspases (1, 4, 11) in inflammasomes results in the cleavage of pro-IL-1β, pro-IL-18 and gasdermin D (GSDMD). Finally, and without any clear connection to apoptosis, necroptosis and pyroptosis, ferroptosis is a failsafe rather than a typical cell death pathway (part d). In cellular homeostasis, H2O2 concentrations of iron-catalysed and Fenton reactions are limited by diverse cellular anti-redox systems. Glutathione peroxidase 4 (GPX4) prevents lipid peroxidation that otherwise leads to plasma membrane rupture by unknown mechanisms. By contrast, the oxidoreductase FSP1 (also known as AIFM2) prevents lipid peroxidation upon myristoylation-dependent recruitment to the plasma membrane in a GSH-independent manner. casp, caspase; DAMP, damage-associated molecular pattern; DD, death domain; DED, death effector domain; ER, endoplasmic reticulum; FA, fatty acid; PL-OH, phospholipid alcohol; PL-OOH, phospholipid hydroperoxide; RTA, radical-trapping antioxidant.
